MNXR200265: reaction in the MetaNetX namespace

Reaction: [CorL polyketide synthase] intermediate I (MNXM1562814) = [CorL polyketide synthase] intermediate II (MNXM1562815) + H2O (WATER)
Mass and charge balanced.
Compounds:
- [CorL polyketide synthase] intermediate I (MNXM1562814; metacycM:CorL-Intermediate-I), C25H41N3O10PS*2, charge -1, SMILES [*]N[C@@H](COP(=O)([O-])OCC(C)(C)[C@@H](O)C(=O)NCCC(=O)NCCSC(=O)C[C@@H](O)C/C(C)=C/C/C=C/C)C([*])=O
- [CorL polyketide synthase] intermediate II (MNXM1562815; metacycM:CorL-Intermediate-II), C25H39N3O9PS*2, charge -1, SMILES [*]N[C@@H](COP(=O)([O-])OCC(C)(C)[C@@H](O)C(=O)NCCC(=O)NCCSC(=O)/C=C/C/C(C)=C/C/C=C/C)C([*])=O
- H2O (WATER; mnx:WATER), H2O, charge 0, SMILES [H]O[H]

The same reaction in each source database:
- MetaCyc RXN-23759: [CorL polyketide synthase] intermediate I => [CorL polyketide synthase] intermediate II + H2O
